Pathway figure: Pathway analysis showing the putative role of the bile acid metabolites in the cholesterol-pathway
Paper: Bile acid quantification of 20 plasma metabolites identifies lithocholic acid as a putative biomarker in Alzheimer’s disease. Josef Marksteiner, et al. Metabolomics. 2018;14(1):1. PMC5725507, F2

Caption: Pathway analysis showing the putative role of the bile acid metabolites in the cholesterol-pathway. Abbreviations see Table
